Steroid biosynthesis

ModelSEED model template for archaea, version 6. Each reaction is followed by the functional roles that bring it into a model.

2 Farnesyldiphosphate => PPi + H+ + Presqualene diphosphate (rxn00498; conditional)
NADPH + Presqualene diphosphate => NADP + PPi + Supraene (rxn02062; conditional)
NADPH + O2 + H+ + Supraene => H2O + NADP + Squalene 2,3-oxide (rxn02063; conditional)
Squalene 2,3-oxide <=> Lanosterol (rxn02290; conditional)
NADPH + H+ + Lanosterol <=> NADP + 24,25-Dihydrolanosterol (rxn02618; conditional)
NADP + Cholesterol <=> NADPH + H+ + Desmosterol (rxn01063; conditional)
NAD + Cholesterol <=> NADH + H+ + Provitamin D3 (rxn01058; conditional)
NADP + Cholesterol <=> NADPH + H+ + Provitamin D3 (rxn01062; conditional)
NADPH + O2 + H+ + Calcidiol => H2O + NADP + Calcitriol (rxn02578; conditional)
Cycloeucalenol <=> Obtusifoliol (rxn02677; conditional)
3 NADPH + 3 O2 + 2 H+ + Obtusifoliol => 4 H2O + 3 NADP + Formate + delta8,14 -Sterol (rxn03996; conditional)
NADPH + H+ + delta8,14 -Sterol <=> NADP + 4alpha-Methylfecosterol (rxn07314; conditional)
4alpha-Methylfecosterol <=> 24-Methylene lophenol (rxn07315; conditional)
S-Adenosyl-L-methionine + 24-Methylene lophenol <=> S-Adenosyl-homocysteine + H+ + 24-Ethylidene lophenol (rxn04028; conditional)
S-Adenosyl-L-methionine + Zymosterol <=> S-Adenosyl-homocysteine + H+ + Fecosterol (rxn03063; conditional)
NADP + Zymostenol <=> NADPH + H+ + Zymosterol (rxn03007; conditional)
Lathosterol <=> Zymostenol (rxn02407; conditional)
NADP + 14-Demethyllanosterol <=> NADPH + H+ + 4,4-Dimethyl-5alpha-cholesta-8,14,24-trien-3beta-ol (rxn03911; conditional)
NADP + Ergosterol <=> NADPH + H+ + 5,7,22,24(28)-Ergostatetraenol (rxn03913; conditional)
O2 + 2 H+ + Vitamin D3 + Reducedferredoxin => H2O + Calcidiol + Oxidizedferredoxin (rxn06424; conditional)
S-Adenosyl-L-methionine + Cycloartenol <=> S-Adenosyl-homocysteine + H+ + 24-Methylenecycloartanol (rxn07312; conditional)
NADPH + H+ + Isofucosterol <=> NADP + Sitosterol (rxn07319; conditional)
NADPH + H+ + 24-Methylenecholesterol <=> NADP + Campesterol (rxn07324; conditional)
Fecosterol <=> Episterol (rxn07328; gapfilling)
NADP + Episterol <=> NADPH + 5,7,24(28)-Ergostatrienol (rxn07336; conditional)
NADP + 5,7,24(28)-Ergostatrienol <=> NADPH + 2 H+ + 5,7,22,24(28)-Ergostatetraenol (rxn07337; gapfilling)
NADPH + H+ + 14-Demethyllanosterol <=> NADP + 4,4-Dimethyl-5alpha-cholesta-8-en-3beta-ol (rxn11681; conditional)
NADPH + H+ + 7-Dehydrodesmosterol <=> NADP + Provitamin D3 (rxn11682; conditional)
3 NADPH + 3 O2 + 2 H+ + 14-Demethyllanosterol => 4 H2O + 3 NADP + 4alpha-Methylzymosterol-4-carboxylate (rxn11683; conditional)
NADP + 4alpha-Methylzymosterol-4-carboxylate => NADPH + CO2 + 3-Keto-4-methylzymosterol (rxn07325; conditional)
NADPH + H+ + 3-Keto-4-methylzymosterol <=> NADP + 4-methylzymosterol (rxn14019; conditional)
Squalene 2,3-oxide <=> Cycloartenol (rxn02291; conditional)
NADH + O2 + H+ + Lathosterol => 2 H2O + NAD + Provitamin D3 (rxn02371; conditional)
Zymosterol <=> 5alpha-Cholesta-7,24-dien-3beta-ol (rxn03281; conditional)
NADP + Lathosterol <=> NADPH + H+ + 5alpha-Cholesta-7,24-dien-3beta-ol (rxn03973; conditional)
NADPH + O2 + H+ + Lathosterol => 2 H2O + NADP + Provitamin D3 (rxn04993; conditional)
3 NADPH + 3 O2 + 2 H+ + Lanosterol => 4 H2O + 3 NADP + Formate + 4,4-Dimethyl-5alpha-cholesta-8,14,24-trien-3beta-ol (rxn03912; conditional)
Cholesterol + Acyl-CoA => CoA + H+ + Cholesterol ester (rxn06002; conditional)